Kinase: GSK3B (glycogen synthase kinase 3 beta)
Species: Homo sapiens
Database: PhosphoSitePlus kinase-substrate dataset
Notation: residue and position, then seven residues on each side, with modifiable residues in lower case

Substrates (180):
- CLASP2: S507 QGCsREAsPsRLsVA (in vitro); S499 KRsKIPRsQGCsREA (in vitro); S537 REAsREssRDTsPVR (in vivo and in vitro); S533 QGCsREAsREssRDT (in vivo and in vitro); S503 IPRsQGCsREAsPsR (in vitro)
- RBM38: S195 DQYPYAAsPATAASF (in vivo and in vitro)
- OGT: S3 _____MAssVGNVAD (in vivo and in vitro); S4 ____MAssVGNVADS (in vivo and in vitro)
- MYC: T73 kkFELLPtPPLsPsR in Myc_N (in vivo and in vitro); S77 LLPtPPLsPsRRsGL in Myc_N (in vivo); T73 kkFELLPtPPLsPsR in Myc_N (in vivo, rat kinase)
- VHL: S68 PVLRSVNsREPsQVI in VHL (in vitro, rabbit kinase); S68 PVLRSVNsREPsQVI in VHL (in vivo)
- NFE2L1: S379 SQDFLLFsPEVESLP (in vivo and in vitro)
- ESR1: S104 FPPLNsVsPsPLMLL in Oest_recep (in vivo and in vitro); S102 GGFPPLNsVsPsPLM in Oest_recep (in vivo and in vitro); S118 LHPPPQLsPFLQPHG in Oest_recep (in vivo and in vitro); S106 PLNsVsPsPLMLLHP in Oest_recep (in vivo and in vitro)
- AHR: S723 ELDYPMGsFEPsPYP (in vivo); S440 NGTsGkDsATTsTLS (in vivo); T697 EMDsMPYtQNFISCN (in vivo); S727 PMGsFEPsPYPtTSS (in vivo); S444 GkDsATTsTLSKDSL (in vivo); S436 LRTKNGTsGkDsATT (in vivo); S689 SQEFPYKsEMDsMPY (in vivo); T731 FEPsPYPtTSSLEDF (in vivo); S693 PYKsEMDsMPYtQNF (in vivo)
- CEBPB: S223 VPsGSSGsLsTSSss (in vitro)
- DCX: S327 StPKSKQsPIStPTs (in vivo and in vitro)
- ADD2: S693 SVTSGPMsPEGsPsK (in vivo); S613 AKEAEtKsPLVsPsK (in vivo)
- FRAT1: S188 RLQQRRGsQPETRTG in GSK-3_bind (in vitro)
- HSP90AA1: S726 LEGDDDtsRMEEVD_ (in vitro); T725 PLEGDDDtsRMEEVD (in vitro)
- MAPT: T231 KKVAVVRtPPKsPss (in vivo and in vitro); S199 GDRsGyssPGsPGtP (in vivo and in vitro); S396 GAEIVyKsPVVsGDt (in vivo and in vitro); S404 PVVsGDtsPRHLsNV (in vivo and in vitro); S262 NVKskIGstENLkHQ in Tubulin-binding (in vivo and in vitro); T153 DGKtKIAtPRGAAPP (in vitro); S199 KVTSKCGsLGNIHHK in Tubulin-binding (in vivo); S409 DtsPRHLsNVsstGs (in vitro); S46 tDAGLkEsPLQtPtE (in vitro); S202 sGyssPGsPGtPGsR (in vivo and in vitro); S400 VyKsPVVsGDtsPRH (in vivo and in vitro); T217 sRtPsLPtPPtREPK (in vivo and in vitro); S195 PPKsGDRsGyssPGs (in vitro); S214 GsRsRtPsLPtPPtR (in vitro); T50 LkEsPLQtPtEDGsE (in vitro); T181 ktPPAPktPPssGEP (in vivo and in vitro); T175 AtRIPAktPPAPktP (in vitro); T212 tPGsRsRtPsLPtPP (in vivo and in vitro); T205 ssPGsPGtPGsRsRt (in vivo and in vitro); S422 GsIDMVDsPQLAtLA (in vivo and in vitro); S235 VVRtPPKsPssAKsR (in vitro); S210 PGtPGsRsRtPsLPt (in vitro)
- RICTOR: T1695 EAEAVLAtPPKQPIV (in vitro); S1235 GIssMSssPSRETVG (in vivo)
- IL17RA: T780 MVLTDPHtPYEEEQR (in vitro)
- VDAC1: T107 DssFsPNtGkkNAKI in Porin_3 (in vivo); S13 TYADLGksARDVFtk in Porin_3 (in vivo)
- IRF1: S184 QALtPALsPCAVSST (in vivo); T180 LEVEQALtPALsPCA (in vivo)
- SRC: S51 AdGHRGPsAAFAPAA (in vivo and in vitro); S43 QtPsKPAsAdGHRGP (in vivo); S493 CPPECPEsLHDLMCQ in PK_Tyr_Ser-Thr (in vivo); Y419 RLIEDNEytARQGAk in PK_Tyr_Ser-Thr (in vivo and in vitro)
- TOP2A: S1361 sPPKTKtsPKLsNkE (in vivo)
- USF1: S186 APRTHPYsPKsEAPR (in vivo and in vitro); T153 EALLGQAtPPGTGQF (in vivo and in vitro)
- MAP3K11: S789 VsAGPRPsPLPsPQP (in vivo and in vitro); S793 PRPsPLPsPQPAPRR (in vivo and in vitro)
- PICK1: S342 QRLVsTMsKYYNDCy in Arfaptin (in vitro); S415 kGGsWCDs_______ (in vitro)
- FBXL2: T404 HAYFAPVtPPTAVAG (in vivo and in vitro)
- MYCL: S38 KKFELVPsPPtsPPW in Myc_N (in vitro); S42 LVPsPPtsPPWGLGP in Myc_N (in vitro)
- CAP1: S310 PKPQtsPsPkRAtKk (in vivo); S308 sAPKPQtsPsPkRAt (in vivo)
- PRKCE: S346 sEEDRsKsAPtsPCD (in vivo and in vitro)
- RFX1 (regulatory factor X1): T124 sEAsPGStAsQTGVP (in vivo); S120 SETVsEAsPGStAsQ (in vivo)
- LRP6: S1490 AILNPPPsPAtERsH (in vivo and in vitro)
- NACA: T2022 NIQENtQtPtVQEEs (in vivo and in vitro)
- PTTG1: S184 NLLQSPssILSTLDV in Securin (in vivo and in vitro); S183 SNLLQSPssILSTLD in Securin (in vivo and in vitro)
- CDKN1A: S114 EEDHVDLsLSCTLVP (in vivo and in vitro); T57 NFDFVtEtPLEGDFA in CDI (in vitro)
- RAB11FIP5: T276 GPGAELLtRsPsRss (in vivo and in vitro); S188 sMKDKPRsPFsKIRD (in vivo)
- HSPA1B: T636 GGsGsGPtIEEVD__ (in vitro)
- CLOCK: S427 ALERFDHsPtPsASs (in vivo)
- BORA: S278 PISsPTFsPIEFQIG (in vivo and in vitro); S274 TSPsPISsPTFsPIE (in vivo and in vitro)
- MAPRE1: S156 PkkPLtssSAAPQRP (in vivo); S155 kPkkPLtssSAAPQR (in vivo)
- KNSTRN: T294 VRFLEQQtLCNNQVN (in vivo and in vitro)
- SUFU: S342 LAHDRAPsRkDsLEs in SUFU_C (in vivo)
- DROSHA: S302 RDNRRsPsLERSYKK (in vitro); S300 RHRDNRRsPsLERSY (in vitro)
- OSBP2: S762 ECSKVMHssPssPsS in Oxysterol_BP (in vitro); S766 VMHssPssPsSDGKQ in Oxysterol_BP (in vitro); S768 HssPssPsSDGKQKT in Oxysterol_BP (in vitro); S763 CSKVMHssPssPsSD in Oxysterol_BP (in vitro)
- SNCA: S129 NEAyEMPsEEGyQDy in Synuclein (in vivo and in vitro)
- FANCL: T178 VPFCASWtPQSSLIS in FANCL_d2 (in vivo)
- FGF14: S226 PkPGVTPsKsTsASA (in vitro, rabbit kinase)
- CEBPD: T171 PRSsPRQtPAPGPAR (in vitro); S167 SPEPPRSsPRQtPAP (in vivo and in vitro)
- HDAC4: S302 APGsGPSsPNNSSGS (in vivo and in vitro); S298 ACSSAPGsGPSsPNN (in vivo and in vitro)
- RCAN1 (regulator of calcineurin 1): S163 PDKQFLIsPPAsPPV in Calcipressin (in vitro)
- CABYR: T151 PATPKTTtPPSsPPP (in vitro); S155 KTTtPPSsPPPTAVS (in vitro)
- FBXL21P: T33 FYSSLNQtHTHTVLL (in vivo and in vitro)
- EGLN2: S401 KGVQVPVsQPPtPT_ (in vivo); T405 VPVsQPPtPT_____ (in vivo)
- MARK2: S212 KLDtFCGsPPYAAPE in Pkinase (in vitro)
- RELB: S573 AFGGGLLsPGPEAt_ in RelB_transactiv (in vitro)
- NFE2L2: S347 NDSDsGIsLNTsPSV (in vivo and in vitro); S344 AEFNDSDsGIsLNTs (in vivo and in vitro)
- CDC25A: S76 SNLQRMGssEstDsG (in vivo and in vitro)
- CTPS1: S571 RDtysDrsGsssPDs (in vivo and in vitro)
- IKBKG: S43 PAMLHLPsEQGAPEt (in vitro); S8 MNRHLWKsQLCEMVQ (in vivo and in vitro); S31 QDVLGEEsPLGKPAM (in vivo and in vitro); S17 LCEMVQPsGGPAADQ (in vivo and in vitro)
- NFKB2: S711 PLPsPPTsDsDsDsE (in vivo); S222 QPIHDSKsPGASNLk (in vivo and in vitro); S707 EPLCPLPsPPTsDsD (in vivo and in vitro)
- TNKS (tankyrase): T982 SLIsPAStPSCLsAA (in vitro); S991 SCLsAASsIDNLTGP (in vitro); S978 VVSASLIsPAStPSC (in vitro); S987 AStPSCLsAASsIDN (in vitro)
- PKM: T328 GkPVICAtQMLESMI in PK (in vivo and in vitro)
- TBK1: S172 EDDEQFVsLyGTEEy in Pkinase (in vivo)
- PGR: S390 PDSEASQsPQYsFES in Prog_receptor (in vivo and in vitro); S164 RQLLEDEsYDGGAGA in Prog_receptor (in vitro)
- IRF3: T180 sPsLDNPtPFPNLGP (in vivo and in vitro); S123 DFSQPDTsPDTNGGG (in vivo and in vitro); S173 PCPQPLRsPsLDNPt (in vivo and in vitro)
- SIGIRR: T372 EPSAPPHtSGVSLGE (in vivo)
- SMAD4: T265 ATYHHNStTTWtGSR (in vivo); T273 TTWtGSRtAPYtPNL (in vivo); T269 HNStTTWtGSRtAPY (in vivo)
- DSP: S2845 RsGsRsGsRRGsFDA (in vivo); S2849 RsGsRRGsFDAtGNs (in vivo)
- ETS1: S269 DRLtQsWssQssFNs in Ets1_N_flank (in vivo); T265 yDsCDRLtQsWssQs in Ets1_N_flank (in vivo)
- STAT2: S393 LtPEKGQsQGLIWDF in STAT_bind (in vivo and in vitro); T385 ILTsNQktLtPEKGQ in STAT_bind (in vivo and in vitro); S381 RkFNILTsNQktLtP in STAT_bind (in vivo and in vitro)
- FOXM1: S474 PPLEEWPsPAPSFkE (in vivo)
- CTNNB1: S37 yLDsGIHsGATtTAP (in vivo and in vitro); S33 QQQsyLDsGIHsGAT (in vivo and in vitro); T41 GIHsGATtTAPsLsG (in vivo and in vitro)
- SQLE: S87 WAKsPPEsENkEQLE (in vivo and in vitro); S83 IGFFWAKsPPEsENk (in vivo and in vitro)
- SLC6A4 (solute carrier family 6 member 4): S48 GQISNGysAVPSPGA in 5HT_transport_N (in vivo)
- SREBF1: S434 PPPsDAGsPFQSsPL (in vivo and in vitro); T426 TEVEDTLtPPPsDAG (in vivo and in vitro); S430 DTLtPPPsDAGsPFQ (in vivo and in vitro)
- STMN3: S60 sFEVILksPSDLsPE in Stathmin (in vivo)
- BCLAF1: S531 KstFREEsPLRIkMI in THRAP3_BCLAF1 (in vivo)
- PSEN1: S353 sHLGPHRstPEsRAA in Presenilin (in vivo and in vitro); S357 PHRstPEsRAAVQEL in Presenilin (in vivo and in vitro)
- GATA6: S37 REPStPPsPIsSSSS (in vivo)
- BAX: S163 GGWDGLLsYFGtPTW (in vivo and in vitro)
- EIF4EBP1: S65 FLMECrNsPVtktPP in eIF_4EBP (in vitro); T70 rNsPVtktPPRDLPt in eIF_4EBP (in vitro); T37 PPGDysttPGGtLFs in eIF_4EBP (in vivo and in vitro); T46 GGtLFsttPGGtRII in eIF_4EBP (in vivo and in vitro)
- ATP2A2: S663 EFDELNPsAQRDACL (in vivo)
- BMAL1 (basic helix-loop-helix ARNT like 1): T21 DFMsPGPtDLLSSSL (in vivo and in vitro); S17 STISDFMsPGPtDLL (in vivo and in vitro)
- MYLK: S1776 GRKsstGsPtsPLNA (in vitro)
- MYBPC3: S304 SLLKKRDsFRtPRDs (in vitro); S133 ELGESAPsPKGSSSA (in vitro)
- SNCAIP: S556 AQKSEGKsLPssPss in SNCAIP_SNCA_bd (in vivo and in vitro)
- GYS1: S641 yRyPRPAsVPPsPsL in Glycogen_syn (in vivo); S653 PsLsRHssPHQsEDE in Glycogen_syn (in vitro); S645 RPAsVPPsPsLsRHs in Glycogen_syn (in vitro)
- WEE1: S211 SSVkLRGssLFMDtE (in vitro)
- NR3C1: S404 SMRPDVSsPPSSSST (in vivo and in vitro)
- KAT5: S86 TKNGLPGsRPGsPER (in vivo and in vitro); S90 LPGsRPGsPEREVPA (in vivo and in vitro)
- MCL1: S159 NNtStDGsLPstPPP (in vivo and in vitro); S121 PAADAIMsPEEELDG (in vitro); T163 tDGsLPstPPPAEEE (in vitro)
- HSP90AB1: S718 LEGDEDAsRMEEVD_ (in vitro)
- CD274: S184 GkTtTTNsKREEKLF in C2-set_2 (in vivo and in vitro); T180 QVLSGkTtTTNsKRE in C2-set_2 (in vivo and in vitro)
- HSF1: S303 RVkEEPPsPPQsPRV in Vert_HS_TF (in vitro)
- GLE1 (GLE1 RNA export mediator): S99 ssAFsPAsPAtPNGT (in vitro); T102 FsPAsPAtPNGTKGk (in vitro); S93 PKsPDAssAFsPAsP (in vitro); S92 VPKsPDAssAFsPAs (in vitro); S88 QPSFVPKsPDAssAF (in vitro)
- NBR1: T586 HNtPVDVtPCMsPLP (in vivo and in vitro)
- RELA: S468 AVFTDLAsVDNsEFQ (in vivo and in vitro)
- FCAR: S284 LTFARTPsVCK____ (in vivo)
- PRKAA1: T482 RSIDDEItEAksGtA in AdenylateSensor (in vivo and in vitro); S486 DEItEAksGtAtPQR in AdenylateSensor (in vivo and in vitro); T490 EAksGtAtPQRsGsV in AdenylateSensor (in vivo and in vitro)
- CCNE1: S73 AVCADPCsLIPtPDK (in vitro); T395 PLPSGLLtPPQsGKK (in vivo and in vitro); T77 DPCsLIPtPDKEDDD (in vitro)
- MACF1: S7314 KSAsRPGsRAGsRAG (in vivo and in vitro); S7222 FRsRGRRsKPSsRAA (in vivo and in vitro); S7318 RPGsRAGsRAGsRAs (in vivo and in vitro); S7322 RAGsRAGsRAssRRG (in vivo and in vitro); S7226 GRRsKPSsRAAsPTR (in vivo and in vitro); S7330 RAssRRGsDAsDFDL (in vivo and in vitro); S7230 KPSsRAAsPTRsssS (in vivo and in vitro); S7234 RAAsPTRsssSAsQs (in vivo and in vitro); S7326 RAGsRAssRRGsDAs (in vivo and in vitro); S7310 ADPKKSAsRPGsRAG (in vivo and in vitro)
- SRF: S224 TCLNsPDsPPRsDPT (in vivo)
- E2F1: T433 DCDFGDLtPLDF___ (in vitro); S403 PEEFISLsPPHEALD (in vitro)
- RXRA: S49 GSPGQLHsPISTLSS in Nuc_recep-AF1 (in vivo); S66 NGMGPPFsVISSPMG in Nuc_recep-AF1 (in vivo); S78 PMGPHSMsVPTtPTL in Nuc_recep-AF1 (in vivo)
- CREB1: S115 QKRREILsRRPsyRk in pKID (in vivo)
- RPTOR: S792 DKMRRAssYSsLNSL (in vitro); S877 HIHQAGGsPPAssts (in vitro); S859 DtssLtQsAPAsPtN (in vitro); S863 LtQsAPAsPtNkGVH (in vitro); S722 PrLrsVssyGNIRAV (in vitro)
- SP1: S728 VGtLPLDsGAGsEGS (in vivo); S732 PLDsGAGsEGSGtAt (in vivo)
- ACBD5: S269 DsEVYCDsMEQFGQE (in vivo and in vitro)
- WT1: S69 RsRGAsGsEPQQMGs (in vivo); S67 GRRsRGAsGsEPQQM (in vivo); S63 ERLQGRRsRGAsGsE (in vivo and in vitro)
- DPYSL2: T509 PVCEVsVtPktVtPA (in vivo); T514 sVtPktVtPAssAkt (in vivo and in vitro); S518 ktVtPAssAktsPAk (in vivo and in vitro)
- GRB14: S362 QGRsGCSsQSIsPMR (in vivo and in vitro); S358 MHPYQGRsGCSsQSI (in vivo and in vitro); S370 QSIsPMRsIsENsLV in BPS (in vitro); S423 THGsPtAsSQSSATN (in vitro); S419 LRLGTHGsPtAsSQS (in vitro); S366 GCSsQSIsPMRsIsE (in vivo and in vitro)
- PPP1R2: T73 MKIDEPstPyHSMMG in IPP-2 (in vivo and in vitro)
- GCM1: S322 NYPFPLTsWPCsFSP (in vivo and in vitro)
- BCL2L1: S62 PSWHLADsPAVNGAT (in vitro)
- USF2: T230 PkIDGtRtPRDERRR (in vivo and in vitro); S155 NPFSNGGsPAAEAVS (in vivo and in vitro)
- FBXL20: T417 HAYFAPVtPPPsVGG (in vivo and in vitro); S251 RGCHKLQsLCAsGCS (in vivo and in vitro); S255 KLQsLCAsGCSNITD (in vivo and in vitro); S139 DATCTSLskFCsKLR (in vivo and in vitro); S425 PPPsVGGsRQRFCRC (in vivo and in vitro); S143 TSLskFCsKLRHLDL in LRR_6 (in vivo and in vitro); S421 APVtPPPsVGGsRQR (in vivo and in vitro)
- CIITA: S373 VQARLERsSSKSLER (in vitro)
- MUC1: S1227 PPsstDRsPyEKVsA (in vitro)
- ZNF322: S391 SEKGLELsPPHAsEA (in vitro)
- FOXL2 (forkhead box L2): S33 EPEGPPPsPGKGGGG (in vivo and in vitro)
- PIAS1 (protein inhibitor of activated STAT 1): S17 MVMsLRVsELQVLLG (in vitro); S13 ELkQMVMsLRVsELQ (in vivo)
- SOX9: T236 GQSQGPPtPPtTPKT (in vitro)
- NEFH: S503 GGEEEtKsPPAEEAA (in vivo and in vitro)
- NIFK: S230 tPEKtVDsQGPtPVC in hNIFK_binding (in vitro); T234 tVDsQGPtPVCtPtF in hNIFK_binding (in vitro)
- FBXO4: S12 EPRsGtNsPPPPFSD (in vivo and in vitro)
- PTEN (phosphatase and tensin homolog): S362 SNPEASSsTSVtPDV (in vitro); T366 ASSsTSVtPDVsDNE (in vivo and in vitro)
- PPIF: S191 IEsFGsksGRTSKKI in Pro_isomerase (in vitro)
- DES: S32 PLGsPLssPVFPrAG in Filament_head (in vivo); S28 APGFPLGsPLssPVF in Filament_head (in vivo)
- UNG (uracil DNA glycosylase): S64 EPGtPPssPLsAEQL (in vivo); T60 AGQEEPGtPPssPLs (in vivo and in vitro)
- ERG: T180 KDDFQRLtPSyNADI in SAM_PNT (in vivo and in vitro)
- JUN: S243 PGEtPPLsPIDMEsQ (in vitro); T239 VPEMPGEtPPLsPID in Jun (in vitro)
- ATXN3: S256 LRRAIQLsMQGsSRN in UIM (in vitro)
- H1-5: T11 tAPAEtAtPAPVEks (in vivo and in vitro)
- BLM: T171 ETSksFVtPPQsHFV in BLM_N (in vitro)
- CCND1: T286 EEVDLACtPtDVRDV (in vivo and in vitro)
- NR1D1: S59 FPPsPTGsLTQDPAR (in vivo and in vitro); S55 CPTYFPPsPTGsLTQ (in vivo and in vitro)
- SNAI2: S96 PPPsDTSsKDHsGSE (in vivo and in vitro); S104 KDHsGSEsPISDEEE (in vivo and in vitro); S100 DTSsKDHsGSEsPIS (in vivo and in vitro); S92 RVsPPPPsDTSsKDH (in vivo and in vitro)
- DPYSL5 (dihydropyrimidinase like 5): T516 tPLADtPtRPVTRHG (in vitro)
- AREL1: T783 IAAPTHStLPTAHT_ in HECT (in vivo and in vitro)
- STAT3: S727 NtIDLPMsPrTLDSL (in vivo and in vitro); T714 ktKFICVtPTtCsNt (in vivo and in vitro)
- TRAF6 (TNF receptor associated factor 6): T266 ARHLQENtQSHMRML (in vivo)
- BCAM (basal cell adhesion molecule (Lutheran blood group)): S596 PPGEPGLsHsGsEQP (in vitro)
- RASSF1: S178 VRPVsVPssKKPPsL (in vivo); S175 LKLVRPVsVPssKKP (in vivo); S179 RPVsVPssKKPPsLQ (in vivo)
- STK38: T7 _MAMtGstPCssMsN (in vivo and in vitro); S6 __MAMtGstPCssMs (in vivo and in vitro)
- JUNB: T255 EARsRDAtPPVsPIN in Jun (in vivo); S251 QTVPEARsRDAtPPV in Jun (in vivo)
- PHLPP1: S1379 GSKGLWDsLsVEEAV in PP2C (in vitro); T1363 HVQsVLLtPQDEFFI in PP2C (in vitro); S1359 VPRPHVQsVLLtPQD in PP2C (in vivo and in vitro); S1381 KGLWDsLsVEEAVEA in PP2C (in vitro)
- IKZF3: S378 VPSERGLsPNNSGHD (in vitro)
- GFI1: S94 EDFWRPPsPSAsPAS (in vivo and in vitro); S98 RPPsPSAsPASEKSM (in vivo and in vitro)
- EIF6: S235 QPstIAtsMRDsLID (in vivo); S243 MRDsLIDsLt_____ (in vivo); T231 LNEAQPstIAtsMRD (in vivo); S239 IAtsMRDsLIDsLt_ (in vivo)
- MYCN: T58 KkFELLPtPPLsPsr in Myc_N (in vivo)
- DPYSL3: T514 tttPkGGtPAGsArG (in vivo and in vitro); T509 PVFDLtttPkGGtPA (in vivo and in vitro); S518 kGGtPAGsArGsPtR (in vivo and in vitro)
- TP53: S376 LkskkGQstsRHkkL (in vitro)
- XIAP: T180 WPDYAHLtPRELASA in BIR (in vitro)
- GSK3B: Y216 RGEPNVsyICsRyyR in Pkinase (in vivo, mouse kinase); Y216 RGEPNVsyICsRyyR in Pkinase (in vivo and in vitro); S9 SGRPRttsFAEsCkP (in vivo); Y216 RGEPNVSyICSRYYR in Pkinase (in vitro)
- MITF: S298 QARAHGLsLIPSTGL in DUF3371 (in vitro); S405 PGAsKTSsRRSsMSM in DUF3371 (in vivo); S401 SSVsPGAsKTSsRRS in DUF3371 (in vivo); S397 DPLLSSVsPGAsKTS in DUF3371 (in vivo)
- CCND3: T283 QGPsQtstPtDVtAI (in vivo and in vitro)
- KLF5: S303 QATYFPPsPPSSEPG (in vivo and in vitro)
- SMAD1: T202 sPGSSSStYPHsPTS (in vitro)
- FOXP3: S270 kMALTkAsSVAssDK (in vivo); S274 TkAsSVAssDKGSCC (in vivo)
- KLC2: S608 LsDSRtLssssMDLs (in vitro)
- CEACAM1 (CEA cell adhesion molecule 1): S508 QQPTQPTsAsPsLTA (in vitro)
- EZH2: S363 GRLPNNssRPstPtI (in vivo and in vitro); T367 NNssRPstPtINVLE (in vivo and in vitro)
- SNAI1: S119 sFSsTSVsSLEAEAY (in vivo and in vitro); S100 DEDsGkGsQPPsPPs (in vivo and in vitro); S107 sQPPsPPsPAPssFS (in vivo and in vitro); S104 GkGsQPPsPPsPAPs (in vivo and in vitro); S96 TsLsDEDsGkGsQPP (in vivo and in vitro); S115 PAPssFSsTSVsSLE (in vivo and in vitro); S111 sPPsPAPssFSsTSV (in vivo and in vitro)
- ENDOG: S288 NILARAGsLkAITAG (in vivo and in vitro); T128 VHAYHRAtNADYRGS in Endonuclease_NS (in vivo and in vitro)
- BCL2L12: S156 SESPRPCsLPIRPCY (in vivo and in vitro)
- AKAP11: T1136 AKEFAPAtPPStPHN (in vivo); T1140 APAtPPStPHNSSVG (in vitro)
- APBB1: T579 SSSREQWtPSHVSVA in PID (in vivo and in vitro)
- NFKB1: S903 KtTsQAHsLPLsPAs (in vivo and in vitro, mouse kinase); S907 QAHsLPLsPAstRQQ (in vivo and in vitro, mouse kinase)
- MAFA: S61 PLStPCSsVPSsPSF (in vivo and in vitro); T57 LSStPLStPCSsVPS (in vivo and in vitro); S49 CHRLPPGsLSStPLS (in vivo and in vitro); T53 PPGsLSStPLStPCS (in vivo and in vitro)
- TCAP: S157 GALRRsLsRSMsQEA in Telethonin (in vivo and in vitro); S161 RsLsRSMsQEAQRG_ in Telethonin (in vivo)
- SPI1: S41 EYYPYLSsDGESHSD (in vivo and in vitro); S140 EEEGERQsPPLEVsD (in vivo and in vitro)
- CDX2: S283 RsVPEPLsPVSSLQA (in vitro)
- SPAG5: T978 AEMsIMTtELQSLCS (in vivo and in vitro); S974 EESLAEMsIMTtELQ (in vivo and in vitro); T111 PIPQIsStPkTsEEA (in vivo and in vitro); T937 ADEEPEStPVPLLGs (in vivo and in vitro)
- HNRNPD: S83 DEGHsNssPRHsEAA (in vitro)
- CCND2: T280 DELDQAstPtDVRDI in Cyclin_C (in vivo and in vitro)
- HRAS: T144 yGIPYIEtsAktRQG in Ras (in vivo and in vitro); T148 YIEtsAktRQGVEDA in Ras (in vivo and in vitro); S183 ESGPGCMsCKCVLS_ (in vitro)
- ZNF281: S638 PRVDLHtsGEHsELV (in vivo and in vitro)
- DNMT1: S714 DNIPEMPsPkKMHQG (in vivo and in vitro)
- DNM1L: S40 TQSSGKSsVLEsLVG in Dynamin_N (in vivo and in vitro); S44 GKSsVLEsLVGRDLL in Dynamin_N (in vivo and in vitro); S616 PIPIMPAsPQKGHAV (in vivo); S693 LVGQLYKsSLLDDLL in GED (in vivo and in vitro)
- TRIM72: S255 LQKILAEsPPPARLD (in vivo and in vitro)
- KDM1A: S683 NLFGHVGsTTAsRGE in Amino_oxidase (in vivo and in vitro)
- APC: S1501 ESTPDGFsCsssLsA in APC_r (in vitro); S1503 TPDGFsCsssLsALs in APC_r (in vitro)
- SFPQ (splicing factor proline and glutamine rich): T687 PrGMGPGtPAGyGrG (in vivo and in vitro)
